Nonautonomous replication stress response in the central nervous system
Protective Mechanisms Against DNA Replication Stress in the Nervous System. Clara Forrer Charlier, et al. Genes (Basel). 2020 Jul;11(7):730. PMC7397197, Figure 5

Nonautonomous replication stress response in the central nervous system. The detection of self-nucleotides (ssDNA, dsDNA, and RNA) in the cytoplasm can trigger the activation of two main proinflammatory signaling pathways. Cytoplasmic DNA may be recognized by cyclic-GMP-AMP synthase (cGAS), which leads to the activation of Stimulator of Interferon Genes (STING) that may activate TANK-binding kinase 1 (TBK1) and, consequently, its downstream targets IRF3 and NF-κB. These may stimulate the transcription of type I interferons (IFN), interleukin (IL)-6, and the tumor necrosis factor (TNF), among other proinflammatory factors. The AIM2 inflammasome also recognizes dsDNA (foreign or self) and activates caspase-1, leading to the maturation and/or externalization of proinflammatory interleukins (e.g., IL-1β and IL-18). The activation of this pathway can lead to pyroptosis. In the CNS, the activation of both pathways was reported in the microglia of Atm knockout mice. The cGAS-STING-mediated activation of microglia and an increased cytokine secretion were associated with chronic inflammation and neuronal cell death in the context of cerebellar neurodegeneration. The pronounced activation of AIM2 inflammasome in the context of DNA damage was also reported in the developing CNS. The inactivation of AIM2 decreased the developmental cell death and impacted adult mice behaviors. Whether the endogenous replication stress of NPCs contributes to the activation of AIM2 inflammasome remains to be determined.

Possible Homo sapiens genes, matched automatically to the figure's text: AIM2, CGAS, TBK1, IRF3, TNF
